Enzyme: chlorogenate---glucarate O-hydroxycinnamoyltransferase
EC 2.3.1.98
Class: Transferases > Acyltransferases > Transferring groups other than aminoacyl groups
Systematic name: chlorogenate:glucarate O-(hydroxycinnamoyl)transferase
Also called: chlorogenate:glucarate caffeoyltransferase; chlorogenic acid:glucaric acid O-caffeoyltransferase; chlorogenate:glucarate caffeoyltransferase

## Reaction
- chlorogenate + glucarate = quinate + 2-O-caffeoylglucarate

## Reactions in KEGG
- Chlorogenate + D-Glucarate <=> Quinate + 2-O-Caffeoylglucarate (R02998)

## Substrates
- chlorogenate; glucarate

## Products
- quinate; 2-O-caffeoylglucarate

## Comment
- Galactarate can act as acceptor, more slowly. Involved with EC 2.3.1.99 quinate O-hydroxycinnamoyltransferase in the formation of caffeoylglucarate in tomato.

## History
- EC 2.3.1.98 created 1989, modified 1990

## References
- Strack D and Gross W. Properties and Activity Changes of Chlorogenic Acid:Glucaric Acid Caffeoyltransferase From Tomato (Lycopersicon esculentum). Plant Physiol 92:41-47 (1990) PMID:16667263
- Strack D et al. Enzymic Synthesis of Caffeoylglucaric Acid from Chlorogenic Acid and Glucaric Acid by a Protein Preparation from Tomato Cotyledons. Plant Physiol 83:475-478 (1987) PMID:16665274
